TRIM17
Type: protein
Organism: Homo sapiens
Identifier: Q9Y577
Protein name: E3 ubiquitin-protein ligase TRIM17

Curated causal relations that act on it:
Ub:E2 (complex: E2 conjugating enzyme, Ubiquitin) up-regulates the activity of TRIM17 by ubiquitination.
  Evidence (PMID 34199813; Homo sapiens): The ubiquitination process is mediated sequentially by three classes of enzymes consisting of a Ub-activating enzyme E1, a Ub-conjugating enzyme E2, and a Ub ligase E3. Ub is first activated by E1 in an adenosine 5′-triphosphate (ATP)-dependent manner t